L-leucine degradation III (MetaCyc pathway; reactions matched in BKMS-react)

1. 3-methylbutanol + NAD+ = 3-methylbutanal + NADH + H+
   enzyme: alcohol dehydrogenase (EC 1.1.1.1) [Homo sapiens ADH1A, ADH1B, ADH1C, ADH6, ADH7, ADH5; Mus musculus Adh1, Adh7, Adh5; Saccharomyces cerevisiae S288C ADH1, ADH2, ADH3, ADH4, ADH5, SFA1; Escherichia coli K-12 yiaY, adhE, adhP, eutG, frmA; Arabidopsis thaliana ADH1, At1g22430, At1g22440, At1g32780, At1g64710, At4g22110, At5g24760, At5g42250, ADH2]; alcohol dehydrogenase (NADP+) (EC 1.1.1.2) [Homo sapiens AKR1A1, AKR7A3; Mus musculus Akr1a1; Saccharomyces cerevisiae S288C ADH6, ADH7, YPR1; Escherichia coli K-12 ahr, dkgA, dkgB, gpr, yahK, yeaE, yqhD]; 3-methylbutanal reductase (EC 1.1.1.265) [Saccharomyces cerevisiae S288C GRE2]
   note: see R05686 (NADPH); natural substrates
   ids: KEGG R05685; MetaCyc 1.1.1.265-RXN_WOP,RXN-7693; SABIO-RK 5281; BRENDA BR26045_WOP
2. L-leucine + 2-oxoglutarate = 4-methyl-2-oxopentanoate + L-glutamate
   enzyme: aspartate transaminase (EC 2.6.1.1) [Homo sapiens GOT1L1, GOT1, GOT2; Mus musculus Got1l1, Got1, Got2; Saccharomyces cerevisiae S288C AAT2, AAT1; Escherichia coli K-12 aspC; Arabidopsis thaliana ASP1, ASP2, ASP3, ASP4, ASP5, PAT; Bacillus subtilis subsp. subtilis str. 168 aspB, yhdR]; alanine transaminase (EC 2.6.1.2) [Homo sapiens GPT, GPT2; Mus musculus Gpt, Gpt2; Saccharomyces cerevisiae S288C ALT1; Escherichia coli K-12 alaA, alaC; Arabidopsis thaliana ALAAT1, ALAAT2, GGAT1, GGAT2]; 2-aminoadipate transaminase (EC 2.6.1.39) [Homo sapiens AADAT; Mus musculus Aadat; Saccharomyces cerevisiae S288C ARO8]; branched-chain-amino-acid transaminase (EC 2.6.1.42) [Homo sapiens BCAT1, BCAT2; Mus musculus Bcat1, Bcat2; Saccharomyces cerevisiae S288C BAT1, BAT2; Escherichia coli K-12 ilvE; Arabidopsis thaliana BCAT1, BCAT2, BCAT3, BCAT5, BCAT6; Bacillus subtilis subsp. subtilis str. 168 ilvE, ilvK]; tyrosine transaminase (EC 2.6.1.5) [Homo sapiens TAT; Mus musculus Tat; Arabidopsis thaliana ISS1, TAT]; aromatic-amino-acid transaminase (EC 2.6.1.57) [Saccharomyces cerevisiae S288C ARO8, ARO9; Escherichia coli K-12 tyrB]; leucine transaminase (EC 2.6.1.6); 2-aminohexanoate transaminase (EC 2.6.1.67); methionine transaminase (EC 2.6.1.88) [Escherichia coli K-12 ybdL; Arabidopsis thaliana BCAT3, BCAT4, ISS1]; histidinol-phosphate transaminase (EC 2.6.1.9) [Saccharomyces cerevisiae S288C HIS5; Escherichia coli K-12 hisC; Arabidopsis thaliana HISN6A, HISN6B; Bacillus subtilis subsp. subtilis str. 168 hisC]
   note: natural substrates
   ids: KEGG R01090; MetaCyc BRANCHED-CHAINAMINOTRANSFERLEU-RXN; SABIO-RK 1352; BRENDA BR47691
3. 2-oxoisohexanoate = CO2 + isopentanal
   enzyme: pyruvate decarboxylase (EC 4.1.1.1) [Arabidopsis thaliana PDC1, PDC2, PDC3, PDC4]; benzoylformate decarboxylase (EC 4.1.1.7); branched-chain-2-oxoacid decarboxylase (EC 4.1.1.72) [Saccharomyces cerevisiae S288C ARO10, PDC1, PDC5, PDC6, THI3]
   note: natural substrates
   ids: MetaCyc RXN-7692; BRENDA BS363284
Gene names in square brackets are Swiss-Prot proteins with that EC number.